Organism: Dengue virus 3 Sri Lanka/1266/2000
EC: 3.4.21.91, 3.6.1.15, 3.6.4.13, 2.1.1.56, 2.1.1.57, 2.7.7.48
Specific function: Plays a role in virus budding by binding to the cell membrane and gathering the viral RNA into a nucleocapsid that forms the core of a mature virus particle. During virus entry, may induce genome penetration into the host cytoplasm after hemifusion induced by the surface proteins. Can migrate to the cell nucleus where it modulates host functions. Overcomes the anti-viral effects of host EXOC1 by sequestering and degrading the latter through the proteasome degradation pathway.Inhibits RNA silencing by interfering with host Dicer.Prevents premature fusion activity of envelope proteins in trans-Golgi by binding to envelope protein E at pH6.0. After virion release in extracellular space, gets dissociated from E dimers.Acts as a chaperone for envelope protein E during intracellular virion assembly by masking and inactivating envelope protein E fusion peptide. prM is the only viral peptide matured by host furin in the trans-Golgi network probably to avoid catastrophic activation of the viral fusion activity in acidic Golgi compartment prior to virion release. prM-E cleavage is inefficient, and many virions are only partially matured. These uncleaved prM would play a role in immune evasion.May play a role in virus budding. Exerts cytotoxic effects by activating a mitochondrial apoptotic pathway through M ectodomain. May display a viroporin activity.Binds to host cell surface receptor and mediates fusion between viral and cellular membranes. Envelope protein is synthesized in the endoplasmic reticulum in the form of heterodimer with protein prM. They play a role in virion budding in the ER, and the newly formed immature particle is covered with 60 spikes composed of heterodimer between precursor prM and envelope protein E. The virion is transported to the Golgi apparatus where the low pH causes dissociation of PrM-E heterodimers and formation of E homodimers. prM-E cleavage is inefficient, and many virions are only partially matured. These uncleaved prM would play a role in immune evasion.Involved in immune evasion, pathogenesis and viral replication. Once cleaved off the polyprotein, is targeted to three destinations: the viral replication cycle, the plasma membrane and the extracellular compartment. Essential for viral replication. Required for formation of the replication complex and recruitment of other non-structural proteins to the ER-derived membrane structures. Excreted as a hexameric lipoparticle that plays a role against host immune response. Antagonizing the complement function. Binds to the host macrophages and dendritic cells. Inhibits signal transduction originating from Toll-like receptor 3 (TLR3).Disrupts the host endothelial glycocalyx layer of host pulmonary microvascular endothelial cells, inducing degradation of sialic acid and shedding of heparan sulfate proteoglycans. NS1 induces expression of sialidases, heparanase, and activates cathepsin L, which activates heparanase via enzymatic cleavage. These effects are probably linked to the endothelial hyperpermeability observed in severe dengue disease.Component of the viral RNA replication complex that functions in virion assembly and antagonizes the host immune response.Required cofactor for the serine protease function of NS3. May have membrane-destabilizing activity and form viroporins (By similarity).Displays three enzymatic activities: serine protease, NTPase and RNA helicase. NS3 serine protease, in association with NS2B, performs its autocleavage and cleaves the polyprotein at dibasic sites in the cytoplasm: C-prM, NS2A-NS2B, NS2B-NS3, NS3-NS4A, NS4A-2K and NS4B-NS5. NS3 RNA helicase binds RNA and unwinds dsRNA in the 3' to 5' direction.Regulates the ATPase activity of the NS3 helicase activity. NS4A allows NS3 helicase to conserve energy during unwinding. Plays a role in the inhibition of the host innate immune response. Interacts with host MAVS and thereby prevents the interaction between DDX58 and MAVS. In turn, IFN-beta production is impaired. Interacts with host AUP1 which mediates induction of lipophagy in host cells and facilitates production of virus progeny particles (By similarity).Functions as a signal peptide for NS4B and is required for the interferon antagonism activity of the latter.Induces the formation of ER-derived membrane vesicles where the viral replication takes place. Inhibits interferon (IFN)-induced host STAT1 phosphorylation and nuclear translocation, thereby preventing the establishment of cellular antiviral state by blocking the IFN-alpha/beta pathway.Replicates the viral (+) and (-) RNA genome, and performs the capping of genomes in the cytoplasm. NS5 methylates viral RNA cap at guanine N-7 and ribose 2'-O positions. Besides its role in RNA genome replication, also prevents the establishment of cellular antiviral state by blocking the interferon-alpha/beta (IFN-alpha/beta) signaling pathway. Inhibits host TYK2 and STAT2 phosphorylation, thereby preventing activation of JAK-STAT signaling pathway.
Domains: FtsJ (PF01728), Flavi_DEAD (PF07652), Flavi_capsid (PF01003), Flavi_glycop_C (PF02832), Flavi_glycoprot (PF00869), Flavi_M (PF01004), Flavi_NS1 (PF00948), Flavi_NS2A (PF01005), Flavi_NS2B (PF01002), Flavi_NS4A (PF01350), Flavi_NS4B (PF01349), Flavi_NS5 (PF00972), Flavi_propep (PF01570), Peptidase_S7 (PF00949)

## Gene Ontology
Biological process: suppression by virus of host MAVS activity; fusion of virus membrane with host endosome membrane; viral RNA genome replication; clathrin-dependent endocytosis of virus by host cell; induction by virus of host autophagy; pore formation by virus in membrane of host cell; suppression by virus of host STAT2 activity; suppression by virus of host TYK2 activity; virion attachment to host cell; protein oligomerization; suppression by virus of host type I interferon-mediated signaling pathway
Cellular component: integral to membrane of host cell; host cell nucleus; integral to membrane; host cell endoplasmic reticulum membrane; virion membrane; viral capsid; host cell mitochondrion; viral envelope; host cell perinuclear region of cytoplasm; extracellular region
Molecular function: serine-type endopeptidase activity; ion channel activity; RNA-directed RNA polymerase activity; structural molecule activity; mRNA (nucleoside-2'-O-)-methyltransferase activity; mRNA (guanine-N7-)-methyltransferase activity; protein dimerization activity; nucleoside-triphosphatase activity; double-stranded RNA binding; RNA helicase activity; ATP binding; metal ion binding

## References
PMID 14605161, PMID 17301146, PMID 24025331, PMID 26578813

Protein: Genome polyprotein (gene POL, UniProt Q6YMS4, HMDBP14414)